MNXR204192: reaction in the MetaNetX namespace

Reaction: PMF [side 1] + Alpha-Hydroxyalprazolam Glucuronide [side 1] = PMF [side 2] + Alpha-Hydroxyalprazolam Glucuronide [side 2]
Mass and charge balanced. Transport between compartments.
Compounds:
- PMF (MNXM01; mnx:PMF), H, charge 1, SMILES [H+]
- Alpha-Hydroxyalprazolam Glucuronide (MNXM1560558; vmhM:alpz_aoh_glc), C23H20ClN4O7, charge -1, SMILES O=C([O-])[C@H]1O[C@@H](OCC2=NN=C3CN=C(C4=CC=CC=C4)C4=C(C=CC(Cl)=C4)N32)[C@H](O)[C@@H](O)[C@@H]1O

The same reaction in each source database:
- VMH ALPZ_AOH_GLCt2: h [extracellular] + Alpha-Hydroxyalprazolam Glucuronide [extracellular] => h [cytosol] + Alpha-Hydroxyalprazolam Glucuronide [cytosol]
- VMH ALPZ_AOH_GLCt2pp: h [periplasm] + Alpha-Hydroxyalprazolam Glucuronide [periplasm] => h [cytosol] + Alpha-Hydroxyalprazolam Glucuronide [cytosol]
